Pathway: protein pupylation
Organism: Mycobacterium ulcerans (strain Agy99)

Class: Protein modification

Member: Pup--protein ligase, gene pafA (MUL_2329), UniProt A0PQT1, EC 6.3.1.19
  ATP + [prokaryotic ubiquitin-like protein]-L-glutamate + [protein]-L-lysine = ADP + phosphate + N(6)-([prokaryotic ubiquitin-like protein]-gamma-L-glutamyl)-[protein]-L-lysine.
  Function: Catalyzes the covalent attachment of the prokaryotic ubiquitin-like protein modifier Pup to the proteasomal substrate proteins, thereby targeting them for proteasomal degradation. This tagging system is termed pupylation. The ligation reaction involves the side-chain carboxylate of the C-terminal glutamate of Pup and the side-chain amino group of a substrate lysine.
  Evidence for the pathway: by sequence model
